Propyl Gallate
Drosophila melanogaster, Comparative Toxicogenomics Database, MeSH D011435

Interactions in context:
- Propyl Gallate affects the reaction [PARK protein affects the susceptibility to Paraquat] (PMID 23046578)

Effects on cell and tissue processes:
- [Propyl Gallate affects the reaction [PARK protein affects the susceptibility to Paraquat]] which affects multicellular organismal locomotion (PMID 23046578)
